toxoflavin, fervenulin biosynthetic gene cluster from Streptomyces hiroshimensis (MIBiG BGC0001972)

Organism: Streptomyces hiroshimensis (NCBI taxon 66424)
Biosynthetic class: other
Locus: MK256951.1
Annotation: completeness unknown, quality questionable.

Compounds
- toxoflavin: C7H7N5O2, 193.0600 Da; SMILES CN1C2=NC(=O)N(C(=O)C2=NC=N1)C; bioactivity: anthelmintic, antibacterial, antifungal; database ids pubchem:66541
- fervenulin: C7H7N5O2, 193.0600 Da; SMILES CN1C2=C(C(=O)N(C1=O)C)N=CN=N2; database ids pubchem:249646

Genes, in cluster order
- Shi4213 (AZS52672.1; 318 aa, + strand): F420-dependent LLM class oxidoreductase. predicted role: biosynthetic, additional
- Shi4214 (AZS52673.1; 183 aa, + strand): type 1 glutamine amidotransferase
- Shi4215 (AZS52674.1; 227 aa, + strand): uracil-DNA glycosylase
- Shi4216 (AZS52675.1; 356 aa, + strand): PE-PGRS family protein
- Shi4217 (AZS52676.1; 139 aa, + strand): XRE family transcriptional regulator
- Shi4218 (AZS52677.1; 961 aa, + strand): LuxR family transcriptional regulator. predicted role: regulatory
- Shi4219 (AZS52678.1; 232 aa, - strand): GTP cyclohydrolase II
- Shi4220 (AZS52679.1; 491 aa, - strand): putative multidrug resistance efflux protein. predicted role: transport
- Shi4221 (AZS52680.1; 101 aa, + strand): regulatory protein ArsR. predicted role: regulatory
- Shi4222 (AZS52681.1; 247 aa, - strand): class I SAM-dependent methyltransferase. predicted role: biosynthetic, additional
- Shi4223 (AZS52682.1; 401 aa, - strand): XdhC/CoxI family protein
- Shi4224 (AZS52683.1; 757 aa, - strand): xanthine dehydrogenase subunit D. predicted role: biosynthetic, additional
- Shi4225 (AZS52684.1; 160 aa, - strand): 2Fe-2S-binding protein
- Shi4226 (AZS52685.1; 303 aa, - strand): carbon monoxide dehydrogenase
- Shi4227 (AZS52686.1; 285 aa, - strand): class I SAM-dependent methyltransferase. predicted role: biosynthetic, additional
- Shi4228 (AZS52687.1; 945 aa, - strand): TetR family transcriptional regulator. predicted role: regulatory
- Shi4229 (AZS52688.1; 221 aa, - strand): TetR/AcrR family transcriptional regulator. predicted role: regulatory
- Shi4230 (AZS52689.1; 455 aa, + strand): MFS transporter. predicted role: transport
- Shi4231 (AZS52690.1; 200 aa, + strand): NADPH-dependent FMN reductase
- Shi4232 (AZS52691.1; 246 aa, - strand): class I SAM-dependent methyltransferase. predicted role: biosynthetic, additional
- Shi4233 (AZS52692.1; 406 aa, - strand): flavodoxin family protein
- Shi4234 (AZS52693.1; 376 aa, - strand): RibD-like protein. predicted role: biosynthetic, additional
- Shi4235 (AZS52694.1; 330 aa, - strand): formylglycine generating enzyme-like protein. predicted role: other
- Shi4236 (AZS52695.1; 432 aa, - strand): SGNH/GDSL hydrolase family protein
- Shi4237 (AZS52696.1; 241 aa, - strand): class I SAM-dependent methyltransferase
- Shi4238 (AZS52697.1; 562 aa, - strand): WD40-like protein. predicted role: other
- Shi4239 (AZS52698.1; 232 aa, - strand): GTP cyclohydrolase II
- Shi4240 (AZS52699.1; 130 aa, + strand): hypothetical protein

References: PMID 30565634